efaroxan
Oryctolagus cuniculus, Comparative Toxicogenomics Database, MeSH C062597

Interactions in context:
- efaroxan inhibits the reaction [Naphazoline results in increased secretion of NPPA protein] (PMID 12037379)
